A KEGG ortholog group

## Reactions catalysed
(R)-Pantoate + NADP+ <=> 2-Dehydropantoate + NADPH + H+ (R02472)

## Pathways
Pantothenate and CoA biosynthesis (map00770)
Metabolic pathways (map01100)
Biosynthesis of secondary metabolites (map01110)
Biosynthesis of cofactors (map01240)

## Modules
Pantothenate biosynthesis, valine/L-aspartate => pantothenate (M00119)
Pantothenate biosynthesis, 2-oxoisovalerate/spermine => pantothenate (M00913)
Coenzyme A biosynthesis, archaea, 2-oxoisovalerate => 4-phosphopantoate => CoA (M00914)

## Functional classification
Enzymes > 1. Oxidoreductases > 1.1  Acting on the CH-OH group of donors > 1.1.1  With NAD+ or NADP+ as acceptor > 1.1.1.169  this ortholog

Name of this ortholog: 2-dehydropantoate 2-reductase
KEGG ortholog K00077
Symbol: panE, apbA
EC: 1.1.1.169

## Genes in model organisms
Saccharomyces cerevisiae (budding yeast): PAN5
Escherichia coli K-12 MG1655: panE
Bacillus subtilis subsp. subtilis 168: ykpB, ylbQ
Schizosaccharomyces pombe (fission yeast): pan5
Mycobacterium tuberculosis H37Rv: Rv2573
Pseudomonas aeruginosa PAO1: PA1752, panE

## Cross-references
COG: COG1893
GO: 0008677

## References
Frodyma ME and Downs D. ApbA, the ketopantoate reductase enzyme of Salmonella typhimurium is required for the synthesis of thiamine via the alternative pyrimidine biosynthetic pathway. J Biol Chem 273:5572-6 (1998) PMID:9488683
Downs DM and Petersen L. apbA, a new genetic locus involved in thiamine biosynthesis in Salmonella typhimurium. J Bacteriol 176:4858-64 (1994) PMID:7519593
